Pathway: D-ribose degradation
Organism: Shewanella halifaxensis (strain HAW-EB4)

Class: Carbohydrate metabolism

Sub-pathway: D-ribose 5-phosphate from beta-D-ribopyranose
Step 1 of 2: D-ribose pyranase, gene rbsD (Shal_0578), UniProt B0TS18, EC 5.4.99.62
  beta-D-ribopyranose = beta-D-ribofuranose [RHEA:25432]
  Location: Cytoplasm
  Function: Catalyzes the interconversion of beta-pyran and beta-furan forms of D-ribose.
  Evidence for the pathway: by sequence model
